Organism: Homo sapiens

Regulation collected from pathway and interaction resources:
- AR (Androgen receptor) regulates transcription of [this gene product] [HTRIdb; PMID 20610535]
- Binding partners, no direction known: TFIP11 [HuRI, IntAct; PMID 25416956, 31515488, 32296183]

Intercellular roles and location: intracellular

Target: CCDC121
Identifier: Q6ZUS5
Protein name: Coiled-coil domain-containing protein 121